MNXR169801: reaction in the MetaNetX namespace

Reaction: 9-hydroxy-octadecanoate (MNXM104659) + H(+) (MNXM1) + octadecanoate (MNXM236) = 9-octadecanoyloxy-octadecanoate (MNXM163231) + H2O (WATER)
Mass and charge balanced.
Compounds:
- 9-hydroxy-octadecanoate (MNXM104659; chebi:136286), C18H35O3, charge -1, SMILES CCCCCCCCCC(O)CCCCCCCC(=O)[O-]
- H(+) (MNXM1; mnx:PROTON), H, charge 1, SMILES [H+]
- octadecanoate (MNXM236; chebi:25629), C18H35O2, charge -1, SMILES CCCCCCCCCCCCCCCCCC(=O)[O-]
- 9-octadecanoyloxy-octadecanoate (MNXM163231; chebi:136373), C36H69O4, charge -1, SMILES CCCCCCCCCCCCCCCCCC(=O)OC(CCCCCCCCC)CCCCCCCC(=O)[O-]
- H2O (WATER; mnx:WATER), H2O, charge 0, SMILES [H]O[H]

The same reaction in each source database:
- Rhea 52096: 9-octadecanoyloxy-octadecanoate + H2O = 9-hydroxy-octadecanoate + octadecanoate + H(+)
